Alanine and Aspartate Metabolism in Salmonella enterica subsp. enterica serovar Typhimurium str. LT2
Subsystem of OptFlux repository model iRR1083, a genome-scale metabolic model of Salmonella enterica subsp. enterica serovar Typhimurium str. LT2. It holds 13 reactions and 16 genes.

reaction | equation | compartment | EC | gene rule | PMID
alanine racemase | L Alanine ⇌ D Alanine | cytosol | 5.1.1.1 | dadX [STM1802] or alr [STM4247] | -
D Amino acid dehydrogenase | D Alanine + FAD + H2O → FADH2 + Ammonium + Pyruvate | cytosol | 1.4.99.1 | dadA [STM1803] | -
L alanine transaminase | 2 Oxoglutarate + L Alanine ⇌ L Glutamate + Pyruvate | cytosol | 2.6.1.2 | - | -
aspartate transaminase | 2 Oxoglutarate + L Aspartate ⇌ L Glutamate + Oxaloacetate | cytosol | 2.6.1.1 | aspC [STM0998] | -
Alanyl tRNA synthetase | L Alanine + ATP + tRNA Ala HOX → L Alanyl tRNA Ala + AMP + Diphosphate | cytosol | 6.1.1.7 | alaS [STM2827] | -
L asparaginase extracellular | L Asparagine + H2O → L Aspartate + Ammonium | extra_organism | 3.5.1.1 | ansB [STM3106] | -
Valine pyruvate aminotransferase | 3 Methyl 2 oxobutanoate + L Alanine → Pyruvate + L Valine | cytosol | 2.6.1.66 | avtA [STM3665] | -
L asparaginase | L Asparagine + H2O → L Aspartate + Ammonium | cytosol | 3.5.1.1 | STM3598 or ansA [STM1294] or ybiK [STM0847] | -
asparagine synthase glutamine hydrolysing | L Aspartate + ATP + L Glutamine + H2O → AMP + L Asparagine + L Glutamate + H + Diphosphate | cytosol | 6.3.5.4 | asnB [STM0680] | -
asparagine synthetase | L Aspartate + ATP + Ammonium → AMP + L Asparagine + H + Diphosphate | cytosol | 6.3.1.1 | asnA [STM3877] | -
aspartate racemase | L Aspartate ⇌ D Aspartate | cytosol | 5.1.1.1 | STM4510 or ygeA [STM3015] | -
L aspartase | L Aspartate → Fumarate + Ammonium | cytosol | 4.3.1.1 | aspA [STM4326] | -
Aspartyl tRNA synthetase | L Aspartate + ATP + tRNA Asp HOX → AMP + L Aspartyl tRNA Asp + Diphosphate | cytosol | 6.1.1.12 | aspS [STM1901] | -

Genes: dadX, alr, alaS, STM3598, ansA, ybiK, ansB, asnB, asnA, STM4510, ygeA, aspA, aspC, aspS, dadA, avtA